MNXR194595: reaction in the MetaNetX namespace

Reaction: a 1,2-diacyl-sn-glycerol + an inositol-1-phospho-alpha-mannosylinositol-1-phosphoceramide = an alpha-mannosylinositol-1-phosphoceramide + a 1,2-diacyl-sn-glycero-3-phospho-(1D-myo-inositol)
Mass and charge balanced.

The same reaction in each source database:
- Rhea 66304: an alpha-mannosylinositol-1-phosphoceramide + a 1,2-diacyl-sn-glycero-3-phospho-(1D-myo-inositol) = an inositol-1-phospho-alpha-mannosylinositol-1-phosphoceramide + a 1,2-diacyl-sn-glycerol
